Curated chemical-gene interactions, Comparative Toxicogenomics Database
Organism: Tetronarce californica

Interactions in context:
- the compound binds to and results in decreased activity of ACHE protein (PMID 19596285)

Compound: Quercetin (MeSH D011794)
